# 6-alpha-Maltosylglucose
KEGG compound C03367

[Properties]
* Formula: C18H32O16
* Exact mass: 504.169
* Mol weight: 504.4371

[Cross-references]
* PubChem: 6204
* ChEBI: 28191
* NIKKAJI: J2.741.596B
